Text mining of the figure suggests these Homo sapiens genes: ACE2, TLR4, MYD88, TMPRSS2, TRADD, IRAK4, BTK, TLR3, TLR8, TLR7, IRF7, VCAM1

Caption: NF-κB activation is central to the acute respiratory RNA virus-induced cytokine storm. Binding of SARS-CoV-2 to its receptor, i.e. the angiotensin-converting enzyme 2 (ACE2) and the help of the cellular serine protease TMPRSS2 trigger endocytosis into the host cell. Within the endosomes, RNA from single-stranded RNA virus is known to activate the Toll-like receptors TLR7 and TLR8. Double-stranded RNA intermediates generated during viral replication can be recognized by TLR3. TLR7/8 and/or TLR3 activation can lead to activation of transcription of the interferon-regulator factor (IRF) family and antiviral responses (green dotted lines). However, as a second major effect the activation of the TLRs can trigger—via various intermediates—the activation of IKK (IκB kinases) (gray dotted lines) resulting in phosphorylation of the cytoplasmic inhibitor factor IκBα triggering its ubiquitination followed by degradation by the 26S proteasome, thereby NF-κB (a heterodimer complex consisting of protein subunits p50 and p65) is released from IκBα and can now enter the nucleus and initiate transcription of various genes coding for pro-inflammatory proteins such as cytokines, chemokines, adhesion molecules, and growth factors. Importantly, this final sequence of NF-κB activation is shared with a multiple range of cytokine receptor- and Toll-like receptor mediated signal cascades, including binding of TNFα or IL-1 to their receptors or binding of LPS (e.g. from secondary bacterial infections) to TLR4. Furthermore, SARS-CoV-2 was reported to induce TLR4-mediated NF-κB activation as well as ER stress-induced NF-κB activation. Excessive NF-κB activation triggers the gene expression for a broad range of pro-inflammatory cytokines and chemokines, adhesion molecules, and acute phase proteins, resulting in inflammatory cell activation and infiltration, vascular leakage syndrome, finally leading to pulmonary edema and pneumonia. In contrast, interferon-response factor (IRF)-related antiviral responses are largely independent on NF-κB translocation. BTK inhibitors, Bruton Tyrosine Kinase inhibitors; PI, proteasome inhibitors; NSAIDs, nonsteroidal anti-inflammatory drugs; TNFα, tumor necrosis factor-alpha; IL-1, interleukin-1; MCP-1, macrophage chemotactic protein-1; ICAM-1, intercellular adhesion molecule-1; VCAM-1, vascular cell adhesion molecule-1; IRF7, interferon regulatory factor-7; Type I IFN, interferon type I; Myd88, myeloid differentiation primary response 88 protein (adaptor molecule); NEMO, NF-κB essential modulator; IKK, IκB kinase; TRAF, TNF receptor-associated factor; RIP, receptor-interacting protein; TRADD, tumor necrosis factor receptor type-1 associated DEATH domain protein; IRAK4, interleukin-1 receptor-associated kinase 4; ER, endoplasmatic reticulum; LPS, lipopolysaccharide.
Paper: NF-κB Pathway as a Potential Target for Treatment of Critical Stage COVID-19 Patients. Ralf Kircheis, et al. Front Immunol. 2020;11:598444. PMC7759159, F1
Pathway figure: NFKB activation is central to the acute respiratory RNA virus-induced cytokine storm
